MNXR148217: alkylmercury lyase

Reaction: Hg(2+) + an alkane = an alkylmercury
Not balanced or not checked.
Compounds:
- Hg(2+) (MNXM1562; chebi:16793), Hg, charge 2, SMILES [Hg+2]
- an alkane (MNXM730253; chebi:18310), CH3*, charge 0, SMILES [*]C
- an alkylmercury (MNXM739412; chebi:83725), CH2Hg*, charge 1, SMILES [*]C[Hg+]
EC numbers: 4.99.1.2 (alkylmercury lyase)

The same reaction in each source database:
- MetaCyc ALKYLMERCURY-LYASE-RXN: an alkylmercury + H+ => an alkane + Hg2+
- Rhea 18777: an alkylmercury + H(+) = an alkane + Hg(2+)
